Schematic depicting the mechanisms by which miR‐31‐5p regulates M1/M2 balance in autoimmune dry eye
M6A Modified miR‐31‐5p Suppresses M1 Macrophage Polarization and Autoimmune Dry Eye by Targeting P2RX7. Lu Zhao, et al. Adv Sci (Weinh). 2025 May;12(17). PMC12061282, F10

Schematic depicting the mechanisms by which miR‐31‐5p regulates M1/M2 balance in autoimmune dry eye. The upregulation of FTO in autoimmune dry eye suppresses the recognition of pri‐miR‐31 by DGCR8, thereby inhibiting the maturation of miR‐31‐5p and reducing its inhibitory effect on the target gene P2RX7. The activation of P2RX7 subsequently triggers the p38 MAPK signaling pathway and increases the level of M1‐related genes, thus exacerbating the development of autoimmune dry eye. Conversely, overexpression of miR‐31‐5p converts M1 macrophages into an M2 phenotype, which secretes anti‐inflammatory mediators and alleviates the symptoms of autoimmune dry eye

Candidate Homo sapiens genes, from OCR of the figure and alias matching: P2RX7, NOS2, FTO
